STRIP1 (family with sequence similarity 40, member A)
Signalling relations curated in SPIKE. Organism: Homo sapiens.

Interacts with: MCC (IP) [PMID 17353931]; STK24 (IP) [PMID 17353931]; ANKHD1 (IP) [PMID 18782753]; TRAF3IP3 (IP) [PMID 18782753]